Candidate Homo sapiens genes, from OCR of the figure and alias matching: ATG12, BCL2, ATG7, ATG10, ATG5, ULK1, ATG13, ATG3, STX17, SNAP29, VAMP8, LAMP2, LAMP1

Caption: The autophagic signaling pathway. Under metabolic stress, AMPK activation and/or mTORC1 inhibition lead to the activation of the preinitiation complex (ULK1, FIP200, and ATG13). The latter activates the initiation complex (beclin 1, VPS15, and VPS34) that generates PI3P and recruits ATG7 to the phagophore. ATG7 functions similarly to an E1-ubiquitin ligase and initiates two conjugation pathways necessary for membrane elongation and closure of the autophagosome. In the ATG5-ATG12 conjugation pathway, ATG12 is sequentially transferred to ATG7, ATG10, and ATG12. The ATG5-12 conjugate recruits ATG16L and forms a complex necessary to stabilize the phagophore and to complete the second conjugation pathway. In the LC3-PE pathway, LC3 is cleaved by ATG4 and sequentially conjugated to ATG7 and ATG3. The ATG5-ATG12-ATG16L complex carries out the final step by transferring LC3 to PE to form an LC3-PE conjugate (also called LC3-II). LC3-II associates with the autophagosomal membrane and is crucial for the targeting of autophagosomes to lysosomes, as well as for the selective autophagy of organelles and protein aggregates.
Paper: Cell Death Signaling. Douglas R. Green, et al. Cold Spring Harb Perspect Biol. 2015 Dec;7(12):a006080. PMC4665079, Figure 6
Pathway figure: Autophagic signaling pathway
